MNXR201693: reaction in the MetaNetX namespace

Reaction: 2 PMF (MNXM01) [side 1] + Ca(2+) (MNXM128) [side 2] = 2 PMF (MNXM01) [side 2] + Ca(2+) (MNXM128) [side 1]
Mass and charge balanced. Transport between compartments.
Compounds:
- PMF (MNXM01; mnx:PMF), H, charge 1, SMILES [H+]
- Ca(2+) (MNXM128; chebi:29108), Ca, charge 2, SMILES [Ca+2]

The same reaction in each source database:
- Rhea 72199: Ca(2+)(in) + 2 H(+)(out) = Ca(2+)(out) + 2 H(+)(in)
